Text mining of the figure suggests these Homo sapiens genes: TLX2, NACA2, HSPG2, PLCE1, PLCZ1, PLCB1, PLCB2, PLCB3, PLCB4, PLCD1, PLCD3, PLCD4, PLCG1, PLCG2, WASF1, GNA12, GNA13, ATF6B, PRRT2, PRKCA, PRKCB, PRKCD, PRKCE, PRKCG, PRKCH, PRKCI, PRKCQ, PRKCZ, PRKD3, RHO, RHOD, RHOA, RHOB, RHOC, MLC1, MYLK, MYLK2, MYLK3

Caption: Proposed framework for focal constriction through pharmacomechanical coupling, a process independent of membrane potential and VGCC. A Gq/11 signaling pathway inhibits MLCP while activating TRPC cationic channels. The latter, operating as a Ca2+ influx pathway or by reversing NCX transport, facilitates the generation of Ca2+ waves necessary for MLCK activation. Abbreviations: NCX, Na+/Ca2+ exchanger; TRPC, canonical transient receptor potential channel; VGCC, voltage-gated Ca2+ channel; SR, sarcoplasmic reticulum; IP3, inositol triphosphate; DAG, diacyl glycerol; PLC, phospholipase C; PIP2, phosphatidylinositol 4,5-bisphosphate; MLC, myosin light chain; MLCK, MLC kinase; MLCP, MLC phosphatase
Paper: TRP channels: a provocative rationalization for local Ca2+ control in arterial tone development. Mohammed A. El-Lakany, et al. Front Physiol. 2024;15(NA). PMC10933034, F1
Pathway figure: Proposed framework for focal constriction through pharmacomechanical coupling, a process independent of membrane potential and VGCC
